# L10_leader regulon

Organism: Staphylococcus saprophyticus subsp. saprophyticus ATCC 15305
Source: RegPrecise 3
Regulator type: RNA regulatory element
Size: 2 genes in 1 operons
Method: comparative genomics reconstruction; positions are relative to the first gene's start codon

Regulated operons:
- rplJ-rplL. Element: TGGTTAATGTATTAT... at -227 (score 73.6). Genes: rplJ (SSP2216): LSU ribosomal protein L10p (P0); rplL (SSP2215): LSU ribosomal protein L7/L12 (P1/P2).

Biological process: Ribosome biogenesis
Regulator family: RF00557
Regulog: L10_leader - Staphylococcaceae
